Pathway: glycerophospholipid metabolism
Organism: Geobacter sp. (strain M21)

Class: Membrane lipid metabolism

Member: Glycerol-3-phosphate dehydrogenase [NAD(P)+], gene gpsA (GM21_0007), UniProt C6E7R1, EC 1.1.1.94
  dihydroxyacetone phosphate + NADH + H(+) => sn-glycerol 3-phosphate + NAD(+) [RHEA:11092]
  dihydroxyacetone phosphate + NADPH + H(+) => sn-glycerol 3-phosphate + NADP(+) [RHEA:11096]
  Location: Cytoplasm
  Evidence for the pathway: by sequence model
